Glycolysis
Type: phenotype
Organism: Homo sapiens
Identifier: SIGNOR-PH34

Curated causal relations that act on it:
- 3-phosphonato-D-glycerate(3-) (small molecule) up-regulates Glycolysis (phenotype).
  Evidence (PMID 29388924; Homo sapiens): Both fructose-derived DHAP and GA3P enter the glycolytic/gluconeogenic metabolite pool at the triose-phosphate level, and these metabolites have numerous metabolic fates.
- AMPK (complex: PRKAB2, PRKAG1, PRKAA2, PRKAA1, PRKAG3, PRKAG2, PRKAB1) up-regulates Glycolysis (phenotype) (indirect).
  Evidence (PMID 20640476; Homo sapiens): The decreased glycogen synthesis rates upon acute AMPK activation are generally coupled to an increase in the glycolytic flux, thanks to the activation of 6-phosphofructo-2-kinase (PFK-2) through direct phosphorylation on Ser466 [35]. PFK-2 catalyzes the synthesis of fructose 2,6-bisphosphate, a potent stimulator of glycolysis. Therefore, activation of AMPK rapidly mobilizes glucose into ATP-generating processes.
- BRAF (Serine/threonine-protein kinase B-raf) up-regulates Glycolysis (phenotype) (indirect).
  Evidence (PMID 27340238; Homo sapiens, colonic cancer cell line): These alterations corresponded to mutant KRAS and BRAF-dependent increases in glucose uptake and lactate production. Metabolic reprogramming and glucose conversion to lactate in RKO cells were proportional to levels of BRAF V600E protein.
- FLT3 (Receptor-type tyrosine-protein kinase FLT3) up-regulates the activity of Glycolysis (phenotype) (indirect).
  Evidence (PMID 28194038; Homo sapiens, acute lymphoblastic leukemia cell line): Here, we report that FLT3/ITD causes a significant increase in aerobic glycolysis through AKT-mediated upregulation of mitochondrial hexokinase (HK2), and renders the leukemia cells highly dependent on glycolysis and sensitive to pharmacological inhibition of glycolytic activity
- HIF1A (Hypoxia-inducible factor 1-alpha) up-regulates Glycolysis (phenotype) (indirect).
  Evidence (PMID 28623342; Homo sapiens, synovial fibroblast): Our results demonstrate that SF(synovial fibroblasts) are highly dependent on glycolytic metabolism and that HIF-1α plays a regulatory role in glycolysis even under aerobic conditions.
  Evidence (PMID 17415528; Homo sapiens): HIF-1 has been known as a major transcription factor for the induction of virtually all genes encoding glucose transporters and glycolytic enzymes, which allows hypoxic tumor cells to take up glucose more efficiently and metabolize pyruvate to lactate
- HK2 (Hexokinase-2) up-regulates the activity of Glycolysis (phenotype) (indirect).
  Evidence (PMID 18350175; Homo sapiens): The first step in metabolism of glucose (Glc) is usually phosphorylation, catalyzed by hexokinase.
- Hexokinase (protein family: HK1, GCK, HK2, HK3) up-regulates Glycolysis (phenotype) (indirect).
  Evidence (PMID 18350175; Homo sapiens; inferred from family member): The first step in metabolism of glucose (Glc) is usually phosphorylation, catalyzed by hexokinase.
- Hexokinase (protein family: HK1, GCK, HK2, HK3) up-regulates the activity of Glycolysis (phenotype) (indirect).
  Evidence (PMID 18350175; Homo sapiens; inferred from family member): The first step in metabolism of glucose (Glc) is usually phosphorylation, catalyzed by hexokinase.
- KRAS (GTPase KRas) up-regulates Glycolysis (phenotype) (indirect).
  Evidence (PMID 27340238; Homo sapiens, colonic cancer cell line): These alterations corresponded to mutant KRAS and BRAF-dependent increases in glucose uptake and lactate production. Metabolic reprogramming and glucose conversion to lactate in RKO cells were proportional to levels of BRAF V600E protein.
- LDHA (L-lactate dehydrogenase A chain) up-regulates Glycolysis (phenotype) (indirect).
  Evidence (PMID 9192621; Homo sapiens, Burkitt lymphoma cell): The lactate dehydrogenase-A gene (LDH-A), whose product participates in normal anaerobic glycolysis and is frequently increased in human cancers, was identified as a c-Myc-responsive gene.
- LDHB (L-lactate dehydrogenase B chain) up-regulates Glycolysis (phenotype) (indirect).
  Evidence (PMID 34929314; Homo sapiens, Burkitt lymphoma cell): LDHB is a glycolytic enzyme that catalyzes the conversion of lactic acid and NAD+ into pyruvate, NADH and H+.
- P4HA1 (Prolyl 4-hydroxylase subunit alpha-1) up-regulates Glycolysis (phenotype) (indirect).
  Evidence (PMID 31239153): Subsequent functional experiments confirmed our conclusions that P4HA1 is a crucial regulator of PDAC glycolysis. Therefore, our findings uncovered a previous unprecedented role of P4HA1 in cancers. Increased glycolysis provides cancer cells with abundant cellular buildings and reducing substrate, which are needed for rapid cell proliferation
- PFKFB2 (6-phosphofructo-2-kinase/fructose-2,6-bisphosphatase 2) up-regulates Glycolysis (phenotype) (indirect).
  Evidence (PMID 20640476; Homo sapiens): The decreased glycogen synthesis rates upon acute AMPK activation are generally coupled to an increase in the glycolytic flux, thanks to the activation of 6-phosphofructo-2-kinase (PFK-2) through direct phosphorylation on Ser466 [35]. PFK-2 catalyzes the synthesis of fructose 2,6-bisphosphate, a potent stimulator of glycolysis. Therefore, activation of AMPK rapidly mobilizes glucose into ATP-generating processes.
- α-D-glucose (small molecule) up-regulates Glycolysis (phenotype).
  Evidence (PMID 23680095; Homo sapiens): Glycolysis is a cytoplasmic non-oxidative reaction for glucose degradation that is composed of 9 pro cesses. A non-specific HK enzyme by using ATP phosphorylates glucose following entrance to the cell and converts it to G6P.
- TP53 (Cellular tumor antigen p53) down-regulates Glycolysis (phenotype) (indirect).
  Evidence (PMID 27692180; Homo sapiens): P53 regulates basal expression of AIF and SCO2 and facilitates oxidative phosphorylation. The expression of GLUT1, GLUT4, and HK2 is negatively regulated by p53, whereas TIGAR expression is induced by p53. The net result of p53-mediated regulation of these glycolytic enzymes is the suppression of glycolysis. In addition, p53 directly binds and inhibits G6PD activity and downregulates the pentose phosphate pathway.